One subsystem of Kulyashov2020 - Genome-Scale Metabolic Model for Geobacillus icigianus (BioModels BIOMD0000001091), a genome-scale metabolic model of Geobacillus icigianus: 18 reactions and 33 genes.
The model assigns no subsystems; reactions are grouped by the KEGG pathway of their KEGG reaction, so a group may be only a fragment of its pathway.

1. D-Xylulose-5-phosphate:formaldehyde glycolaldehydetransferase, EC 2.2.1.3
   Formaldehyde + D-Xylulose5-phosphate <=> Glycerone + Glyceraldehyde3-phosphate  (cytosol)
   Genes: KFX34330.1

2. D-fructose-1,6-bisphosphate D-glyceraldehyde-3-phosphate-lyase (glycerone-phosphate-forming), EC 4.1.2.13
   D-fructose-1,6-bisphosphate <=> Glycerone-phosphate + Glyceraldehyde3-phosphate  (cytosol)
   Genes: EP10_13815

3. ATP:acetate phosphotransferase, EC 2.7.2.15, 2.7.2.1
   Acetate + ATP <=> Acetylphosphate + ADP  (cytosol)
   Genes: KFX30992.1 and EP10_18095

4. acetyl-CoA:phosphate acetyltransferase, EC 2.3.1.8
   Acetyl-CoA + Phosphate <=> Acetylphosphate + CoA  (cytosol)
   Genes: EP10_13215

5. 5,10-Methylenetetrahydrofolate:glycine hydroxymethyltransferase, EC 2.1.2.1
   Glycine + H2O + 5-10-Methylenetetrahydrofolate <=> L-Serine + Tetrahydrofolate  (cytosol)
   Genes: EP10_10230 and KFX33093.1

6. rxn07848, EC 1.5.1.-
   5,10-Methylenetetrahydromethanopterin + NADP <=> 5,10-Methenyltetrahydromethanopterin + NADPH  (cytosol)
   Genes: KFX30870.1

7. (S)-malate:NAD+ oxidoreductase, EC 1.1.1.37, 1.1.1.299
   L-Malate + NAD <=> H+ + NADH + Oxaloacetate  (cytosol)
   Genes: (KFX36753.1 and KFX34219.1 and KFX31345.1 and EP10_07275) or (KFX36753.1 and KFX34219.1 and KFX31345.1 and EP10_07275)

8. ATP:(R)-glycerate 2-phosphotransferase, EC 2.7.1.-, 2.7.1.31, 2.7.1.165
   ATP + Glycerate <=> 2-Phospho-D-glycerate + ADP + H+  (cytosol)
   Genes: KFX33419.1

9. 2-Phospho-D-glycerate 2,3-phosphomutase, EC 5.4.2.1, 5.4.2.11, 5.4.2.12
   2-Phospho-D-glycerate <=> 3-Phosphoglycerate  (cytosol)
   Genes: KFX32623.1 or EP10_12945

10. 3-Phospho-D-glycerate:NAD+ 2-oxidoreductase, EC 1.1.1.95
   3-Phosphoglycerate + NAD <=> 3-Phosphonooxypyruvate + H+ + NADH  (cytosol)
   Genes: KFX32631.1 and EP10_12110 and EP10_03295

11. 3-Phosphoserine:2-oxoglutarate aminotransferase, EC 2.6.1.52
   2-Oxoglutarate + phosphoserine <=> 3-Phosphonooxypyruvate + L-Glutamate  (cytosol)
   Genes: EP10_09145

12. 2-phospho-D-glycerate hydro-lyase (phosphoenolpyruvate-forming), EC 4.2.1.11
   2-Phospho-D-glycerate <=> H2O + Phosphoenolpyruvate  (cytosol)
   Genes: (EP10_12940 and KFX32300.1) or (EP10_03165 and KFX35687.1)

13. Acetate:CoA ligase (AMP-forming), EC 6.2.1.1
   Acetate + ATP + CoA <=> Acetyl-CoA + AMP + H+ + PPi  (cytosol)
   Genes: EP10_13895

14. Formate:NAD+ oxidoreductase, EC 1.2.1.2, 1.17.1.9
   Formate + NAD => CO2 + NADH  (cytosol)
   Genes: EP10_05190 or EP10_05200

15. D-Glycerate:NAD+ 2-oxidoreductase, EC 1.1.1.26, 1.1.1.81, 1.1.1.29
   Glycerate + NAD <=> H+ + Hydroxypyruvate + NADH  (cytosol)
   Genes: EP10_04685 or EP10_04685 or EP10_04685

16. D-arabino-hex-3-ulose-6-phosphate isomerase, EC 5.3.1.27
   D-arabino-6-Phospho-hex-3-ulose <=> D-fructose-6-phosphate  (cytosol)
   Genes: KFX35466.1

17. ATP:D-fructose-6-phosphate 1-phosphotransferase, EC 2.7.1.11
   ATP + D-fructose-6-phosphate <=> ADP + D-fructose-1,6-bisphosphate + H+  (cytosol)
   Genes: KFX34225.1 and EP10_07305

18. D-Fructose-1,6-bisphosphate 1-phosphohydrolase, EC 3.1.3.11
   D-fructose-1,6-bisphosphate + H2O => D-fructose-6-phosphate + Phosphate  (cytosol)
   Genes: EP10_10310 or (EP10_13860 and EP10_12105)

Genes: KFX34225.1, EP10_07305, KFX34330.1, KFX30992.1, EP10_18095, EP10_10230, KFX33093.1, EP10_10310, EP10_13860, EP10_12105, KFX30870.1, KFX36753.1, KFX34219.1, KFX31345.1, EP10_07275, EP10_13815, EP10_13215, KFX32623.1, EP10_12945, KFX33419.1, EP10_12940, KFX32300.1, EP10_03165, KFX35687.1, EP10_13895, EP10_05190, EP10_05200, KFX32631.1, EP10_12110, EP10_03295, EP10_04685, KFX35466.1, EP10_09145

Subsystem: Methane metabolism